HMGCS2 (Hydroxymethylglutaryl-CoA synthase, mitochondrial, P54868, 1), Homo sapiens

Lipid metabolism enzyme curated in SwissLipids (SLP:000001249). Curated reactions: 1.

- acetoacetyl-CoA + acetyl-CoA + H2O => CoA + H+ + (S)-3-hydroxy-3-methylglutaryl-CoA [RHEA:10189]